Klk1b21 (MGI:MGI:892022)
Organism: Mus musculus
Type: Gene Ontology causal activity model

Annotated activities:
- Klk1b21 acts causally upstream of or within proteolysis [direct assay: PMID 11606460]
- Klk1b21 has peptidase activity [direct assay: PMID 11606460]
Other statements:
- Klk1b21 (located in extracellular region) [direct assay: PMID 11606460]